Regulated entity: SEC62
Type: protein
Organism: Homo sapiens
Identifier: Q99442
Protein name: Translocation protein SEC62

Curated causal relations that act on it:
SEC61 complex (complex: SEC61G, SEC61B, SEC61A1, SEC61A2) up-regulates the activity of SEC62 by binding.
  Evidence (PMID 33925740): This is where allosteric effectors of the Sec61 complex (BiP together with Sec62/Sec63 complex or TRAP complex) (Figure 2 and Figure 5) and auxiliary membrane protein insertases (EMC and TMCO1 complex) join the game

SEC63 (Translocation protein SEC63 homolog) up-regulates the activity of SEC62 by binding.
  Evidence (PMID 23287549; Homo sapiens, Hep-G2 cell): Sec63 was identified as a novel substrate and binding partner of protein kinase CK2. We identified serine 574, serine 576 and serine 748 as CK2 phosphorylation sites. Phosphorylation of Sec63 by CK2 enhanced its binding to Sec62.